MNXR156828: Exchange of HisGluGln

Reaction: Histidyl-Glutamyl-Glutamine [side 1] = Histidyl-Glutamyl-Glutamine [side 2]
Mass and charge balanced. Transport between compartments.
Compounds:
- Histidyl-Glutamyl-Glutamine (MNXM744740; biggM:hisglugln), C16H23N6O7, charge -1, SMILES NC(=O)CC[C@@H](NC(=O)[C@H](CCC(=O)[O-])NC(=O)[C@H](N)CC1=CNC=N1)C(=O)O

The same reaction in each source database:
- BiGG EX_hisglugln_e (Exchange of HisGluGln): Histidyl-Glutamyl-Glutamine [model boundary] = Histidyl-Glutamyl-Glutamine [extracellular]
